MAP3K14: innate immunity interactions
Curated in InnateDB. Organism: Homo sapiens.

ARRB2 physically interacts with MAP3K14 (physical interaction). anti tag coimmunoprecipitation, epithelial cell, cervical cancer cell line, PMID 15173580
IKBKB physically interacts with MAP3K14 (physical interaction). anti tag coimmunoprecipitation, kidney cell line, PMID 11278268; anti tag coimmunoprecipitation, kidney cell line, PMID 10713178; pull down, PMID 11278268; enzymatic study, PMID 16286467; coimmunoprecipitation, PMID 9346485
IKBKG physically interacts with MAP3K14 (physical interaction). anti tag coimmunoprecipitation, kidney cell line, PMID 9927690
IKBKG physically interacts with MAP3K14 (physical interaction). gst pull down, PMID 9927690
MAP3K14 interacts with BIRC2 (physical association). anti tag coimmunoprecipitation, kidney cell line, PMID 18022362; affinity chromatography technology, PMID 18022362; affinity chromatography technology, PMID 20184394; affinity chromatography technology, PMID 25246529
MAP3K14 interacts with IKBKAP (physical association). anti tag coimmunoprecipitation, PMID 9751059; anti bait coimmunoprecipitation, PMID 9751059; affinity chromatography technology, PMID 9751059
MAP3K14 interacts with RIPK1 (physical association). coimmunoprecipitation, epithelial cell, colorectal cancer cell line, PMID 15047705; affinity chromatography technology, PMID 11116146
MAP3K14 interacts with TRAF2 (physical association). anti tag coimmunoprecipitation, kidney cell line, PMID 15084608; two hybrid, PMID 9020361; pull down, PMID 11278268; coimmunoprecipitation, PMID 9275204
MAP3K14 physically interacts with ALPL (physical interaction). anti tag coimmunoprecipitation, kidney cell line, PMID 15208311; coimmunoprecipitation, myeloblast, promyelocytic leukemia cell line, PMID 15208311; biochemical, PMID 15208311
MAP3K14 physically interacts with ARRB1 (physical interaction). anti tag coimmunoprecipitation, epithelial cell, cervical cancer cell line, PMID 15173580
MAP3K14 physically interacts with CASP10 (physical interaction). anti tag coimmunoprecipitation, kidney cell line, PMID 11002417
MAP3K14 physically interacts with CASP8 (physical interaction). anti tag coimmunoprecipitation, kidney cell line, PMID 11002417
MAP3K14 physically interacts with CFLAR (physical interaction). anti tag coimmunoprecipitation, kidney cell line, PMID 11002417
MAP3K14 physically interacts with CHUK (physical interaction). anti tag coimmunoprecipitation, kidney cell line, PMID 11278268; anti tag coimmunoprecipitation, kidney cell line, PMID 10713178; coimmunoprecipitation, epithelial cell of lung, lung cancer cell line, PMID 15994789; enzymatic study, PMID 10094049; pull down, PMID 11278268; two hybrid, PMID 9244310; enzymatic study, PMID 15208311; enzymatic study, PMID 16286467; coimmunoprecipitation, PMID 9346485
MAP3K14 physically interacts with DDX58 (physical interaction). anti tag coimmunoprecipitation, kidney cell line, PMID 18550535
MAP3K14 physically interacts with MAP3K8 (physical interaction). anti tag coimmunoprecipitation, kidney cell line, PMID 10072079
MAP3K14 physically interacts with NFKB2 (physical interaction). coimmunoprecipitation, epithelial cell of lung, lung cancer cell line, PMID 15994789
MAP3K14 physically interacts with NLRP12 (physical interaction). anti tag coimmunoprecipitation, kidney cell line, PMID 17237370; coimmunoprecipitation, monocyte, peripheral blood, PMID 17237370; anti tag coimmunoprecipitation, kidney cell line, PMID 17947705
MAP3K14 physically interacts with PEBP1 (physical interaction). anti tag coimmunoprecipitation, fibroblast, kidney, PMID 11585904
MAP3K14 physically interacts with TRAF1 (physical interaction). anti tag coimmunoprecipitation, kidney cell line, PMID 15084608; pull down, PMID 11278268; coimmunoprecipitation, PMID 9275204
MAVS physically interacts with MAP3K14 (physical interaction). anti tag coimmunoprecipitation, kidney cell line, PMID 18550535; coimmunoprecipitation, kidney cell line, PMID 18550535
NOD2 physically interacts with MAP3K14 (physical interaction). anti tag coimmunoprecipitation, kidney cell line, PMID 16552041
Phosphorylation of CHUK by MAP3K14 (phosphorylation; CHUK as enzyme target, MAP3K14 as enzyme). in-gel kinase assay, kidney cell line, PMID 10072079; in-gel kinase assay, epithelial cell, cervical cancer cell line, PMID 10713178; protein kinase assay, PMID 16286467; protein kinase assay, PMID 9520446
Phosphorylation of REL by MAP3K14 (phosphorylation; REL as enzyme target, MAP3K14 as enzyme). in-gel kinase assay, fibroblast, kidney cell line, PMID 16585559
REL physically interacts with MAP3K14 (physical interaction). anti tag coimmunoprecipitation, fibroblast, kidney cell line, PMID 16585559
TRAF3 physically interacts with MAP3K14 (physical interaction). anti tag coimmunoprecipitation, kidney cell line, PMID 15084608; pull down, PMID 11278268; two hybrid, PMID 15208311; pull down, PMID 15084608; coimmunoprecipitation, PMID 9275204
TRAF6 physically interacts with MAP3K14 (physical interaction). anti tag coimmunoprecipitation, kidney cell line, PMID 10921914; coimmunoprecipitation, PMID 9275204
Traf6 physically interacts with MAP3K14 (physical interaction). gst pull down, PMID 11278268; pull down, PMID 11278268